PHKA2-AS1 (Homo sapiens): relations recorded in Comparative Toxicogenomics Database

PHKA2-AS1 is affected by benzo[a]pyrene [PMID 27901495]; sodium arsenite [PMID 34032870].